Reaction: Glycylglycine + L-gamma-Glutamyl-p-nitroanilide <-> 4-Nitroaniline + L-Glutamylglycylglycine (SABIO-RK)

Escherichia coli: gamma-glutamyltransferase (EC 2.3.2.2), ggt (P18956). Source: gamma-Glutamyltranspeptidase from Escherichia coli K-12: purification and properties (PMID 2877974).
  - Glycylglycine + L-gamma-Glutamyl-p-nitroanilide => L-Glutamylglycylglycine + 4-Nitroaniline; rate law Michaelis-Menten; pH 9, 37 °C; concentration(Glycylglycine) 0.06 M, concentration(L-gamma-Glutamyl-p-nitroanilide) 0 to 0.0025 M, Km(L-gamma-Glutamyl-p-nitroanilide) 3.5e-05 M
  - L-gamma-Glutamyl-p-nitroanilide + Glycylglycine => 4-Nitroaniline + L-Glutamylglycylglycine; rate law Michaelis-Menten; pH 9, 37 °C; concentration(L-gamma-Glutamyl-p-nitroanilide) 0.0025 M, concentration(Glycylglycine) 0 to 0.06 M, Km(Glycylglycine) 0.59 M
Homo sapiens: gamma-glutamyltransferase (EC 2.3.2.2).
  - Glycylglycine + L-gamma-Glutamyl-p-nitroanilide => 4-Nitroaniline + L-Glutamylglycylglycine; recombinant; pH 8, 37 °C; Km(Glycylglycine) 0.01 ± 0.0006 M, concentration(L-gamma-Glutamyl-p-nitroanilide) 0.00025 to 0.002 M, Vmax 0.02 ± 0.0005 mol s^-1 g^-1, concentration(Glycylglycine) 0.005 to 0.08 M, Vmax/Km(L-gamma-Glutamyl-p-nitroanilide) 14.33 l g^-1 s^-1, Vmax/Km(Glycylglycine) 2 l g^-1 s^-1, Km(L-gamma-Glutamyl-p-nitroanilide) 0.0014 ± 5e-05 M
  - Glycylglycine + L-gamma-Glutamyl-p-nitroanilide => 4-Nitroaniline + L-Glutamylglycylglycine; rate law Michaelis-Menten; pH 8, 37 °C; Km(L-gamma-Glutamyl-p-nitroanilide) 0.0019 M, concentration(L-gamma-Glutamyl-p-nitroanilide) 0 to 0.02 M, concentration(Glycylglycine) 0.12 M
  - L-gamma-Glutamyl-p-nitroanilide + Glycylglycine => L-Glutamylglycylglycine + 4-Nitroaniline; rate law Michaelis-Menten; pH 8, 37 °C; Km(Glycylglycine) 0.012 M, concentration(L-gamma-Glutamyl-p-nitroanilide) 0.009 M, concentration(Glycylglycine) 0 to 0.2 M
  - Glycylglycine + L-gamma-Glutamyl-p-nitroanilide => L-Glutamylglycylglycine + 4-Nitroaniline; pH 8.25, 30 °C; Km(L-gamma-Glutamyl-p-nitroanilide) 0.00144 ± 0.00013 M, Km(Glycylglycine) 0.00721 ± 0.00283 M, Km(Glycylglycine) 0.0106 ± 0.0017 M, unknown 0.18 ± 0.05, concentration(Glycylglycine) 0 to 0.15 M, Ki(Glycylglycine) 0.387 ± 0.13 M, concentration(L-gamma-Glutamyl-p-nitroanilide) 0.0002 to 0.006 M
  - L-gamma-Glutamyl-p-nitroanilide + Glycylglycine => L-Glutamylglycylglycine + 4-Nitroaniline; rate law Competitive inhibition; pH 8.25, 30 °C; concentration(Reduced glutathione) 0 to 0.0004 M, concentration(Glycylglycine) 0.02 M, concentration(L-gamma-Glutamyl-p-nitroanilide) 0.0002 to 0.001 M, Ki(Reduced glutathione) 0.00077 ± 8.3e-05 M
  - Glycylglycine + L-gamma-Glutamyl-p-nitroanilide => L-Glutamylglycylglycine + 4-Nitroaniline; rate law Competitive inhibition; pH 8.25, 30 °C; concentration(Glycylglycine) 0.02 M, Ki(Reduced glutathione) 0.000647 ± 0.000101 M, concentration(Reduced glutathione) 0 to 0.0004 M, concentration(L-gamma-Glutamyl-p-nitroanilide) 0.0002 to 0.001 M
  - L-gamma-Glutamyl-p-nitroanilide + Glycylglycine => 4-Nitroaniline + L-Glutamylglycylglycine; pH 8.25, 30 °C; Km(Glycylglycine) 0.0107 ± 0.0014 M, Ki(Glycylglycine) 0.054 ± 0.01 M, Km(Glycylglycine) 0.0097 ± 0.0016 M, unknown 0.22 ± 0.05, Km(L-gamma-Glutamyl-p-nitroanilide) 0.00115 ± 0.00011 M, concentration(L-gamma-Glutamyl-p-nitroanilide) 0.0002 to 0.006 M, concentration(Glycylglycine) 0 to 0.15 M
  - Glycylglycine + L-gamma-Glutamyl-p-nitroanilide => L-Glutamylglycylglycine + 4-Nitroaniline; rate law Ping Pong Bi Bi; pH 8.25, 30 °C; Km(L-gamma-Glutamyl-p-nitroanilide) 0.00183 ± 6e-05 M, Km(Glycylglycine) 0.0125 ± 0.0007 M, concentration(Glycylglycine) 0 to 0.12 M, unknown 0.187 ± 0.017, Km(L-gamma-Glutamyl-p-nitroanilide) 0.00798 ± 0.00107 M, concentration(L-gamma-Glutamyl-p-nitroanilide) 0.0002 to 0.006 M
Homo sapiens: gamma-glutamyltransferase (EC 2.3.2.2). Source: Activity determination, kinetic analyses and isoenzyme identification of gamma glutamyltransferase in human neutrophils (PMID 15943911).
  - Glycylglycine + L-gamma-Glutamyl-p-nitroanilide => L-Glutamylglycylglycine + 4-Nitroaniline; tissue neutrophil; rate law Michaelis-Menten; pH 8.2, 37 °C; concentration(Glycylglycine) 0.04 M, Km(L-gamma-Glutamyl-p-nitroanilide) 0.0018 M, concentration(L-gamma-Glutamyl-p-nitroanilide) 0.001 to 0.01 M
  - L-gamma-Glutamyl-p-nitroanilide + Glycylglycine => L-Glutamylglycylglycine + 4-Nitroaniline; tissue neutrophil; rate law Michaelis-Menten; pH 8.2, 37 °C; Km(Glycylglycine) 0.0169 M, concentration(Glycylglycine) 0.01 to 0.1 M, concentration(L-gamma-Glutamyl-p-nitroanilide) 0.004 M
Homo sapiens: gamma-glutamyltransferase (EC 2.3.2.2). Source: Purification and some properties of gamma-glutamyltransferase from human liver (PMID 18197).
  - L-gamma-Glutamyl-p-nitroanilide + Glycylglycine => 4-Nitroaniline + L-Glutamylglycylglycine; tissue liver; rate law Ping Pong; pH 7.6, 37 °C; concentration(L-gamma-Glutamyl-p-nitroanilide) 0.0002 to 0.001 M, Km(L-gamma-Glutamyl-p-nitroanilide) 0.00081 M, Km(Glycylglycine) 0.0124 M, concentration(Glycylglycine) 0.002 to 0.012 M
  - L-gamma-Glutamyl-p-nitroanilide + Glycylglycine => 4-Nitroaniline + L-Glutamylglycylglycine; tissue liver; rate law Ping Pong; pH 7.6, 37 °C; Km(L-gamma-Glutamyl-p-nitroanilide) 0.00083 M, concentration(L-gamma-Glutamyl-p-nitroanilide) 0.0002 to 0.001 M, Km(Glycylglycine) 0.0128 M, concentration(Glycylglycine) 0.002 to 0.012 M
Homo sapiens: gamma-glutamyltransferase (EC 2.3.2.2). Source: Partial purification and some properties of gamma-glutamyl transpeptidase from human bile (PMID 18198).
  - Glycylglycine + L-gamma-Glutamyl-p-nitroanilide => 4-Nitroaniline + L-Glutamylglycylglycine; tissue bile; pH 8.1, 37 °C; concentration(Glycylglycine) 0.04 M, concentration(L-gamma-Glutamyl-p-nitroanilide) 0.004 M, Km(L-gamma-Glutamyl-p-nitroanilide) 0.00152 M
Homo sapiens: gamma-glutamyltransferase (EC 2.3.2.2). Source: gamma-Glutamyltransferase from human hepatoma tissue in comparison with normal liver enzyme (PMID 6112082).
  - L-gamma-Glutamyl-p-nitroanilide + Glycylglycine => L-Glutamylglycylglycine + 4-Nitroaniline; tissue liver; pH 8.5, 37 °C; Km(L-gamma-Glutamyl-p-nitroanilide) 0.001 M, concentration(L-gamma-Glutamyl-p-nitroanilide) 0.001 to 0.0025 M, concentration(Glycylglycine) 0.0225 M
  - L-gamma-Glutamyl-p-nitroanilide + Glycylglycine => 4-Nitroaniline + L-Glutamylglycylglycine; tissue hepatoma cell; pH 8.5, 37 °C; concentration(Glycylglycine) 0.0225 M, concentration(L-gamma-Glutamyl-p-nitroanilide) 0.001 to 0.0025 M, Km(L-gamma-Glutamyl-p-nitroanilide) 0.001 M
Homo sapiens: gamma-glutamyltransferase (EC 2.3.2.2). Source: Soluble forms of gamma-glutamyltransferase in human adult liver, fetal liver, and primary hepatoma compared (PMID 6129078).
  - L-gamma-Glutamyl-p-nitroanilide + Glycylglycine => 4-Nitroaniline + L-Glutamylglycylglycine; tissue liver; pH 8.3, 25 °C; concentration(Glycylglycine) 0.04 M, Km(Glycylglycine) 0.01265 M, concentration(L-gamma-Glutamyl-p-nitroanilide) 0.004 M, Km(L-gamma-Glutamyl-p-nitroanilide) 0.00117 M
  - L-gamma-Glutamyl-p-nitroanilide + Glycylglycine => 4-Nitroaniline + L-Glutamylglycylglycine; tissue fetal liver; pH 8.3, 25 °C; Km(Glycylglycine) 0.0125 M, concentration(Glycylglycine) 0.04 M, concentration(L-gamma-Glutamyl-p-nitroanilide) 0.004 M, Km(L-gamma-Glutamyl-p-nitroanilide) 0.001 M
  - L-gamma-Glutamyl-p-nitroanilide + Glycylglycine => 4-Nitroaniline + L-Glutamylglycylglycine; tissue hepatoma cell; pH 8.3, 25 °C; concentration(L-gamma-Glutamyl-p-nitroanilide) 0.004 M, Km(Glycylglycine) 0.0125 M, Km(L-gamma-Glutamyl-p-nitroanilide) 0.00105 M, concentration(Glycylglycine) 0.04 M
  - Glycylglycine + L-gamma-Glutamyl-p-nitroanilide => L-Glutamylglycylglycine + 4-Nitroaniline; tissue liver; inhibited by Anthglutin; rate law Inhibition; pH 8.3, 25 °C; concentration(L-gamma-Glutamyl-p-nitroanilide) 0.001 to 0.004 M, Ki(Anthglutin) 1.2e-05 M
  - L-gamma-Glutamyl-p-nitroanilide + Glycylglycine => L-Glutamylglycylglycine + 4-Nitroaniline; tissue fetal liver; inhibited by Anthglutin; rate law Inhibition; pH 8.3, 25 °C; Ki(Anthglutin) 1.5e-05 M, concentration(L-gamma-Glutamyl-p-nitroanilide) 0.001 to 0.004 M
  - Glycylglycine + L-gamma-Glutamyl-p-nitroanilide => L-Glutamylglycylglycine + 4-Nitroaniline; tissue hepatoma cell; inhibited by Anthglutin; rate law Inhibition; pH 8.3, 25 °C; Ki(Anthglutin) 1.4e-05 M, concentration(L-gamma-Glutamyl-p-nitroanilide) 0.001 to 0.004 M
Homo sapiens: gamma-glutamyltransferase (EC 2.3.2.2). Source: Expression of an active glycosylated human gamma-glutamyl transpeptidase mutant that lacks a membrane anchor domain (PMID 7816801).
  - L-gamma-Glutamyl-p-nitroanilide + Glycylglycine => 4-Nitroaniline + L-Glutamylglycylglycine; recombinant; pH 8, 37 °C; Km(L-gamma-Glutamyl-p-nitroanilide) 0.0015 M, concentration(L-gamma-Glutamyl-p-nitroanilide) 0.001 M, Vmax 0.01833 mol s^-1 g^-1, specific enz. activity 0.007333 mol s^-1 g^-1, concentration(Glycylglycine) 0.08 M
  - L-gamma-Glutamyl-p-nitroanilide + Glycylglycine => 4-Nitroaniline + L-Glutamylglycylglycine
  - Glycylglycine + L-gamma-Glutamyl-p-nitroanilide => L-Glutamylglycylglycine + 4-Nitroaniline; recombinant; pH 8, 37 °C; concentration(L-gamma-Glutamyl-p-nitroanilide) 0.002 M, specific enz. activity 0.007333 mol s^-1 g^-1, Km(Glycylglycine) 0.0029 M, concentration(Glycylglycine) 0.02 M, Vmax 0.01067 mol s^-1 g^-1
  - L-gamma-Glutamyl-p-nitroanilide + Glycylglycine => L-Glutamylglycylglycine + 4-Nitroaniline
Homo sapiens: gamma-glutamyltransferase (EC 2.3.2.2), GGT1 (P19440). Source: Studies of human kidney gamma-glutamyl transpeptidase. Purification and structural, kinetic and immunological properties (PMID 4442).
  - Glycylglycine + L-gamma-Glutamyl-p-nitroanilide => 4-Nitroaniline + L-Glutamylglycylglycine; tissue kidney; pH 8.5, 37 °C; Km(L-gamma-Glutamyl-p-nitroanilide) 0.0008 M, concentration(Glycylglycine) 0.0198 M, concentration(L-gamma-Glutamyl-p-nitroanilide) 0.00396 M
Sus scrofa: gamma-glutamyltransferase (EC 2.3.2.2).
  - L-gamma-Glutamyl-p-nitroanilide + Glycylglycine => L-Glutamylglycylglycine + 4-Nitroaniline; rate law Ping Pong; pH 8.25, 30 °C; unknown 0.167 ± 0.012, Ki(Glycylglycine) 0.275 ± 0.076 M, Km(L-gamma-Glutamyl-p-nitroanilide) 0.00208 ± 0.00018 M, Km(L-gamma-Glutamyl-p-nitroanilide) 0.00187 ± 0.00013 M, concentration(L-gamma-Glutamyl-p-nitroanilide) 0.0002 to 0.006 M, Km(Glycylglycine) 0.0249 ± 0.0027 M, concentration(Glycylglycine) 0 to 0.1 M